Complex: GABA-A receptor, alpha1-beta2-beta3-gamma2
Organism: Homo sapiens
Complex Portal accession: CPX-26407
Also called: Gamma-aminobutyric acid (GABA-A) receptor; GABRA1-GABRB2-GABRB3-GABRG2 receptor; GABA-A receptor alpha1-beta2-beta3-gamma2; GABA-A (a1-b2-b3-g2) receptor
Assembly: Heteropentamer

Ligand-gated chloride channel which acts as the main driver of fast inhibitory neurotransmission in the nervous system. GABA (CHEBI:16865), the major inhibitory neurotransmitter in the vertebrate brain, mediates neuronal inhibition by binding to the GABA/benzodiazepine receptor and opening a chloride ion-selective pore. GABA-A receptors assemble in specific combinations of receptor subunits from a pool of nineteen in a cell-type specific manner, giving rise to receptors with distinct distributions and functions in both physiological and disease states. Their many allosteric sites, which bind compounds with anticonvulsant, anti-anxiety, analgesic, sedative and anaesthetic properties make GABA-A receptors attractive drug targets. GABA-A receptors are also found in liver, smooth airways muscle and immune cells.

Properties: Most GABA-A receptors contain one type of alpha and beta subunit, and a single gamma polypeptide in a ratio of 2:2:1. This GABA-A receptor assembly contains 2 x a1, 1 x b2, 1 x b3 and 1 x g2 subunits ordered as b2-a1-b3-a1-g2 (shown here) arrangement counterclockwise around a central chloride ion channel gated by GABA and modulated by a variety of different drugs. Neurotransmitter binding site is typically at the extracellular interface between two neighboring subunits, where the principal face (+) is made up of three loops (A, B, and C), and the complementary face (-) of three beta-strands and one loop (D, E, F, or G). Binding sites for GABA and benzodiazepine are thought to be at the b2+/a1- and a1+/g2- at the principal and complementary interfaces, respectively. Receptor components comprise an extracellular domain (ECD) rich in beta-sheets, a transmembrane domain (TMD) consisting of four alpha helices, and two intracellular, unstructured loops; a short M1-2 and a longer M3-4 loop, connecting the alpha-helices. The ECDs harbor the sites for the natural agonist GABA and drugs, such as benzodiazepines, while the TMD hosts the binding site for allosteric modulators such as endogenous neurosteroids. The gamma2 subunit carries the benzodiazepine binding site.

Gene Ontology: GABA-A receptor complex (GO:1902711); GABA-A receptor activity (GO:0004890); chloride channel activity (GO:0005254); benzodiazepine receptor activity (GO:0008503); synaptic transmission, GABAergic (GO:0051932)

Components:
GABRA1 (Gamma-aminobutyric acid receptor subunit alpha-1, UniProt P14867), 2 copies
GABRG2 (Gamma-aminobutyric acid receptor subunit gamma-2, UniProt P18507), 1 copy
GABRB3 (Gamma-aminobutyric acid receptor subunit beta-3, UniProt P28472), 1 copy
GABRB2 (Gamma-aminobutyric acid receptor subunit beta-2, UniProt P47870), 1 copy

Ligands: Gamma-aminobutyric acid (CHEBI:16865)
PDB structures: 9CXA
Evidence: physical interaction evidence used in manual assertion (ECO:0000353); emdb:EMD-45983
References: PMID 37607940, PMID 32879488, PMID 35933426, PMID 34417930, PMID 37892178, PMID 39843743